Endochondral ossification
Bos taurus pathway, WikiPathways WP1065
This pathway was inferred from Homo sapiens pathway WP474 with a 92.0% conversion rate.
Classified as: chondrocyte; osteoclast; obsolete osteochondroclast; regulatory pathway

Endochondral ossification is the process by which the embryonic cartilaginous model of most bones contributes to longitudinal growth and is gradually replaced by bone. During endochondral ossification, chondrocytes proliferate, undergo hypertrophy and die; the cartilage extracellular matrix they construct is then invaded by blood vessels, osteoclasts, bone marrow cells and osteoblasts, the last of which deposit bone on remnants of cartilage matrix. The sequential changes in chondrocyte behaviour are tightly regulated by both systemic factors and locally secreted factors, which act on receptors to effect intracellular signalling and activation of chondrocyte-selective transcription factors. Systemic factors that regulate the behaviour of chondrocytes in growth cartilage include growth hormone and thyroid hormone, and the local secreted factors include Indian hedgehog, parathyroid hormone-related peptide, fibroblast growth factors and components of the cartilage extracellular matrix. Transcription factors that play critical roles in regulation of chondrocyte gene expression under the control of these extracellular factors include Runx2, Sox9 and MEF2C. The invasion of cartilage matrix by the ossification front is dependent on its resorption by members of the matrix metalloproteinase family, as well as the presence of blood vessels and bone-resorbing osteoclast (Mackie et al.)

Interactions (the order is not curated; it follows the arrows of the diagram):
1. Growth hormone -> GHR
2. GHR -> IGF-I (IGF1)
3. IGF-I (IGF1) -> IGF1R
4. IGF1R -> Hypertrophy (dashed line)
5. IGF1R -> Proliferation
6. Hypertrophy -| COL2A1
7. Hypertrophy -> IHH (dashed line)
8. Hypertrophy -> COL10A1
9. COL2A1 -> Hypertrophy
10. COL2A1 -> MMP13
11. COL2A1 -> DDR2
12. COL2A1 -> degradation (with (MMP13, MMP9))
13. IHH -> Proliferation
14. IHH <-> BMPs
15. IHH -> Osteoblastic differentiation
16. IHH -> PTCH1
17. IHH -> TGFB2
18. BMPs -| FGF2
19. FGF2 -| Proliferation
20. FGF2 -| IHH
21. FGF2 -| PTH1R
22. PTH1R -| Hypertrophy
23. PTH1R -> Proliferation
24. PTCH1 -| GLI3
25. PTCH1 -> TGFB2
26. GLI3 -> Hypertrophy (dashed line)
27. GLI3 -| Proliferation
28. GLI3 -| PTHLH (dashed line)
29. PTHLH -> SOX9
30. PTHLH -> PTH1R
31. PTHLH -> NKX3-2
32. SOX9 -| Hypertrophy
33. SOX9 -> Proliferation
34. SOX9 -> COL2A1
35. SOX9 -| RUNX2
36. SOX9 -> SOX6
37. SOX9 -> SOX5
38. RUNX2 -> Hypertrophy
39. RUNX2 -> IHH
40. RUNX2 -> COL10A1
41. COL10A1 -> DDR2
42. SOX6 -| Full differentiation
43. SOX5 -| Full differentiation
44. NKX3-2 -| RUNX2
45. TGFB2 -> PTHLH
46. TGFB2 -| SCIN
47. SCIN -> Hypertrophy
48. FRZB -| WNT signaling canonical / non-canonical
49. WNT signaling canonical / non-canonical is linked to Hypertrophy
50. WNT signaling canonical / non-canonical is linked to Proliferation
51. THRA -> IGF-I (IGF1)
52. THRA -> IGF1R
53. THRA -> AKT1
54. THRA -> STAT5B
55. TNAP -> Mineralisation
56. TNAP -> Hypertrophy
57. RUNX2 -> VEGFA
58. VEGFA -> Vascular invastion
59. CST3 -| ENPP1
60. CST3 -> Dying
61. CST3 -> Hypertrophy
62. ENPP1 -| Mineralisation
63. BMP6 is linked to Hypertrophy (Direction of effect unclear)
64. BMP6 -> Proliferation (dashed line)
65. IGF2 -> IGF1R
66. KIF3A -| Hypertrophy
67. IFT88 -> Hypertrophy
68. Triiodothyronine -> THRA
69. Triiodothyronine -> Dying
70. THRA -> FGFR3
71. THRA -> Hypertrophy
72. FGFR3 -> STAT1
73. STAT1 -> Hypertrophy
74. STAT1 -| Proliferation
75. Thyroid hormone -> THRA
76. BMP7 -> Proliferation
77. ACAN -> degradation (with (MMP13, MMP9), (ADAMTS5, ADAMTS1, ADAMTS4))
78. Gs -> cAMP
79. cAMP -> PRKACA
80. PRKACA -> SOX9
81. integrins is linked to COL2A1
82. integrins is linked to COL10A1
83. PTH -> PTH1R
84. PTH -| RUNX2
85. Thyroid hormone -| PTH1R
86. CHST11 -> TGFB1 (dashed line)
87. TGFB1 -> Dying
88. TGFB1 -| Hypertrophy
89. TGFB1 -> PTHLH
90. MEF2C -> COL10A1
91. MEF2C -> RUNX2
92. Oxygen -> RUNX2
93. Oxygen -> HDAC4
94. HDAC4 -| RUNX2
95. (RUNX3, RUNX2) -> Full differentiation
96. FGF18 -> FGFR3
97. FGF18 -> VEGFA

Also drawn, without a connecting line: (SPP1, BMPR-IA (BMPR1A), FGFR1, CALM1, TIMP3); (HMGCS1, MGP); (ALPL, SLC38A2, TGFB1, CAB39, PTCH1, SERPINH1, CDKN1C); Cathepsin L2; PLAT; PLAU

Genes and proteins (61): ALPL, SPP1, FGFR3, MMP13, ACAN, BMPR1A, IHH, FGFR1, IGF2, BMP6, IGF1, SLC38A2, TGFB1, CAB39, MEF2C, COL2A1, ADAMTS5, RUNX3, PTH, FGF18, CALM1, SCIN, RUNX2, FGF2, SOX6, PTCH1, ENPP1, PRKACA, KIF3A, CHST11, TGFB2, AKT1, GLI3, HMGCS1, VEGFA, MMP9, SERPINH1, BMP7, CDKN1C, SOX9, THRA, STAT1, ADAMTS1, GHR, PLAU, MGP, STAT5B, COL10A1, ADAMTS4, IGF1R, IFT88, DDR2, NKX3-2, CST3, FRZB, PLAT, HDAC4, PTHLH, PTH1R, SOX5, TIMP3

Metabolites: Oxygen, Triiodothyronine, Thyroid hormone, cAMP

Diagram labels: Cartilage; Chondrocyte proliferation; Chondrocyte (pre)hypertrophy; Chondrocyte death; Removal of extracellular matrix and invasion by bone cells; Bone; Removal of cartilage matrix; Cathepsins and Calpains
Notes on components:
- SCIN: PMID: 17097081
- Cathepsin L2: Taken as homologue to mouse Cathepsin L (Ctsl)
- CST3: Taken as human homologue of mouse Cst10
- CST3: PMID: 13679380
References:
- Mackie EJ et al. (2008) Endochondral ossification: how cartilage is converted into bone in the developing skeleton. Int J Biochem Cell Biol. PMID 17659995
- Belluoccio D et al. (2008) A microarray approach for comparative expression profiling of the discrete maturation zones of mouse growth plate cartilage. Biochim Biophys Acta. PMID 18374667